HLX (H2.0-like homeobox)
Signalling relations curated in SPIKE. Organism: Homo sapiens.

Interacts with: PLSCR1 (IP) [PMID 16713569]; C1QBP (IP) [PMID 16713569]; UBR7 (IP) [PMID 16713569]